# C1b-C2b:*-*:C1b+C1c-C1b+C2c; C1b-C2b:*-*:C1b+C1c-C1b+C2c; C1b-C2b:*-*:C1b+C1c-C1b+C2c; C1b-C2b:*-*:C1b+C1c-C1b+C2c; C1b-C2b:*-*:C1b+C1c-C1b+C2c; C1b-C2b:*-*:C1b+C1c-C1b+C2c; C1b-C2b:*-*:C1b+C1c-C1b+C2c; C1b-C2b:*-*:C1b+C1c-C1b+C2c; C1c-C2c:*-*:C1a+C1a+C1b-C1a+C1a+C2b; C1c-C2c:*-*:C1a+C1a+C1b-C1a+C1a+C2b; C1c-C2c:*-*:C1a+C1b+C1b-C1a+C1b+C2b; C1c-C2c:*-*:C1a+C1b+C1b-C1a+C1b+C2b; C1c-C2c:*-*:C1a+C1b+C1b-C1a+C1b+C2b; C1c-C2c:*-*:C1a+C1b+C1b-C1a+C1b+C2b; C1c-C2c:*-*:C1a+C1b+C1b-C1a+C1b+C2b; C1c-C2c:*-*:C1a+C1b+C1b-C1a+C1b+C2b
KEGG reaction class RC03134 (atom-type changes at the reaction centre, the different atoms and the matched atoms)

## Substrate-product pairs
  2,3-Bis-(O-geranylgeranyl)-sn-glycerol 1-phosphate / 2,3-Bis-(O-phytanyl)-sn-glycerol 1-phosphate

## Reactions
  2,3-Bis-(O-phytanyl)-sn-glycerol 1-phosphate + Acceptor <=> 2,3-Bis-(O-geranylgeranyl)-sn-glycerol 1-phosphate + Reduced acceptor (R10331)
  2,3-Bis-(O-phytanyl)-sn-glycerol 1-phosphate + 8 NAD+ <=> 2,3-Bis-(O-geranylgeranyl)-sn-glycerol 1-phosphate + 8 NADH + 8 H+ (R10325)
  2,3-Bis-(O-phytanyl)-sn-glycerol 1-phosphate + 8 NADP+ <=> 2,3-Bis-(O-geranylgeranyl)-sn-glycerol 1-phosphate + 8 NADPH + 8 H+ (R10326)

## Pathways
  Glycerophospholipid metabolism (rn00564)
  Biosynthesis of secondary metabolites (rn01110)

## Orthologs
  digeranylgeranylglycerophospholipid reductase [EC:1.3.1.101 1.3.7.11] (K17830)
